A compound

Properties
* Formula: C15H14Cl2F3N3O3
* Exact mass: 411.0364
* Mol weight: 412.19

Classification
* Pesticides > Pesticides > Herbicides > Others

The compound described above: Carfentrazone-ethyl
KEGG compound C11094

Cross-references
* CAS: 128639-02-1
* PubChem: 13276
* NIKKAJI: J653.643C
